Reaction: S-Adenosyl-L-methionine + Desipramine <-> S-Adenosyl-L-homocysteine + Imipramine (SABIO-RK)

Oryctolagus cuniculus: amine N-methyltransferase (EC 2.1.1.49), INMT (O97972). Source: Amine N-methyltransferases from rabbit liver (PMID 3949799).
  S-Adenosyl-L-methionine + Desipramine => S-Adenosyl-L-homocysteine + Imipramine; tissue liver; rate law Michaelis-Menten; pH 8.5, 37 °C; concentration(S-Adenosyl-L-methionine) 3.4e-05 M, Km(Desipramine) 0.0003 M, kcat 0.2333 s^-1
  Desipramine + S-Adenosyl-L-methionine => S-Adenosyl-L-homocysteine + Imipramine; tissue liver; rate law Michaelis-Menten; pH 8.5, 37 °C; kcat 0.03333 s^-1, concentration(S-Adenosyl-L-methionine) 3.4e-05 M, Km(Desipramine) 0.00024 M